Text mining of the figure suggests these Homo sapiens genes: PLA2G1B, PLA2G10, PLA2G2A, KRAS, PPP3CB, PPP3CA, CASP9, PLA2G5, PTGS2, VEGFA, PIK3CA, MAPK14, MAPK3, PTK2, NFATC3, PPP3CC

Caption: Chemical–protein interactions related to the VEGF signaling pathway. The grey color represents genes in the target set, green relates to the VEGF pathway, blue (labeled) is the overlap between the related pathway and the input protein set. The orange is the expansion of their pathways.
Paper: Network pharmacological identification of active compounds and potential actions of Erxian decoction in alleviating menopause-related symptoms. Shiwei Wang, et al. Chin Med. 2015;10:19. PMC4506602, F4
Pathway figure: Chemical–protein interactions related to the VEGF signaling pathway
